CAZyme families acting on beta-glucan

Family to substrate map curated by dbCAN from CAZy.

GH1: beta-glycosidase (EC 3.2.1.-)
GH3: avenacin b-1,2-glucosidase (EC 3.2.1.-); acts on avenacin
GH3: avenacin b-1,4-glucosidase (EC 3.2.1.-); acts on avenacin
CBM102: laminarin binding property of several CBM102 modules forming the GFO_3465 protein of Christiangramia forsetii KT0803; acts on laminarin
CBM103: laminarin binding property of the module associated to a GH16_3 in the GFO_3466 protein of Christiangramia forsetii KT0803; acts on laminarin
CBM11: Modules of approx. 180-200 residues. The CBM11 of Clotridium thermocellum Cel26A-Cel5E has been shown to bind both beta-1,4-glucan and beta-1,3-1,4-mixed linked glucans.; acts on cellulose, mixed linked glucan
CBM24: alpha-1,3-glucan (mutan)-binding function demonstrated in two cases (PMID:10636904); acts on mutan
CBM41: Modules of approx. 100 residues found in primarily in bacterial pullulanases. The N-terminal module from Thermotoga maritima Pul13 has been shown to bind to the alpha-glucans amylose, amylopectin, pullulan, and oligosaccharide fragments derived from these polysaccharides (Lammerts van Bueren et al. (2004) Biochemistry 43:15633-42) (PMID: 15581376).; acts on alpha-glucans amylose, amylopectin, pullulan, and oligosaccharide fragments derived from these polysaccharides
CBM43: Modules of approx. 90-100 residues found at the C-terminus of GH17 or GH72 enzymatic modules and also sometimes isolated. CBM43 modules sometimes carry a C-terminal membrane anchor. The beta-1,3-glucan binding function has been demonstrated with the olive pollen protein Ole e 10.; acts on beta-1,3-glucan
CBM52: Modules of approx. 60 residues attached to a few GH81 enzymes but present in other proteins. Binding to beta-1,3-glucan demonstrated for Schizosaccharomyces pombe 972h- endo-1,3-beta-glucanase Eng1 [Martin-Quadrado et al., Mol. Microbiol. (2008) 69:188-200 PMID:18466295]; acts on beta-1,3-glucan
CBM56: beta-1,3-glucan binding function demonstrated by Yamamoto et al. (1998) FEBS Letters 433:41-43 [PMID: 9738929]; acts on beta-1,3-glucan
CBM79: Modules of approx. 130 residues found so far only in ruminococcal proteins. Binding to various beta-glucans was shown for the R. flavefaciens GH9 enzyme.; acts on beta-glucans
CBM81: Small family of modules of approx. 100 residues, appended to GH5_2 enzymes. So far found exclusively in a few gammaproteobacteria. The CBM81 from an uncultivated species was shown to have binding affinity for beta-1,4-, beta-1,3,-glucans, xyloglucan, avicel and cellooligosaccharides.; acts on beta-1,4-, beta-1,3,-glucans, xyloglucan, avicel and cellooligosaccharides
GH1: exo-beta-1,4-glucanase (EC 3.2.1.74); acts on beta-glucoside
GH10: endo-beta-1,4-glucanase (EC 3.2.1.4); acts on cellulose, xylan, beta-1,4-glucan
GH12: beta-1,3-1,4-glucanase (EC 3.2.1.73); acts on mixed-linkage glucan
GH128: beta-1,3-glucanase (EC 3.2.1.39); acts on beta-1,3-glucan (bacteria, fungi, plant, algae)
GH128: beta-1,3-glucosidase (EC 3.2.1.58); acts on beta-1,3-glucan (bacteria, fungi, plant, algae)
GH131: beta-glucosidase (EC 3.2.1.21); acts on beta-glucans, including laminarin, curdlan, pachyman, lichenan, pustulan, and cellulosic derivatives
GH132: beta-1,3-glucosidase (EC 3.2.1.58); acts on beta-1,3-glucan (fungi)
GH144: beta-1,2-glucooligosaccharide sophorohydrolase (EC 3.2.1.214); acts on beta-1,2-glucan (bacteria)
GH144: endo-beta-1,2-glucanase (EC 3.2.1.71); acts on beta-1,2-glucan (bacteria)
GH148: beta-1,3-glucanase (EC 3.2.1.-); acts on beta-glucan and lichenin
GH149: beta-1,3-glucan phosphorylase (EC 2.4.1.97); acts on beta-1,3-glucan
GH152: beta-1,3-glucanase (EC 3.2.1.39); acts on beta-1,3-glucan (fungal lentinan)
GH157: endo-beta-1,3-glucanase / laminarinase (EC 3.2.1.39); acts on beta-glucans (bacteria curdlan)
GH158: endo-beta-1,3-glucanase (EC 3.2.1.39); acts on beta-glucans (yeast, seaweed, and plant)
GH16: beta-transglycosidase (EC 2.4.1.-); acts on beta-1,3-glucan
GH16: endo-1,3-beta-glucanase / laminarinase (EC 3.2.1.39); acts on beta-1,3-glucan (fungi, algae, plant)
GH16: endo-1,3(4)-beta-glucanase (EC 3.2.1.6); acts on beta-1,3-1,4-glucan (laminarin, lichenin and cereal D-glucans)
GH16: licheninase (EC 3.2.1.73); acts on beta-1,3-1,4-glucan (laminarin, lichenin and cereal D-glucans)
GH161: beta-1,3-glucan phosphorylase (EC 2.4.1.97); acts on beta-1,3-glucan (fungi, algae, plant)
GH162: endo-beta-1,2-glucanase (EC 3.2.1.71); acts on beta-1,2-glucan (bacteria)
GH17: beta-1,3-glucanosyltransglycosylase (EC 2.4.1.-); acts on beta-1,3-glucan (fungi, algae, plant)
GH17: glucan endo-1,3-beta-glucosidase (EC 3.2.1.39); acts on beta-1,3-glucan (algae, plant)
GH17: beta-1,3-glucosidase (EC 3.2.1.58); acts on beta-1,3-glucan (fungi)
GH17: licheninase (EC 3.2.1.73); acts on beta-1,3-1,4-glucan (laminarin, lichenin and cereal D-glucans)
GH175: beta-glucosidase (EC 3.2.1.21); acts on beta-glucosidase
GH180: beta-glucosidase (EC 3.2.1.21); acts on p-nitrophenyl-_-D-glucopyranoside (p-NPG) and cellobiose
GH186: endo-b-1,2-glucanase activity of the OpgG and OpgD proteins in Escherichia coli BL21(DE3) (EC 3.2.1.71)
GH189: _-1,2-glucan synthetase (elongation) (EC 2.4.1.391); acts on beta-1,2-glucan
GH189: _-1,2-glucan synthetase (cyclization) (EC 2.4.1.397); acts on beta-1,2-glucan
GH2: beta-glucosidase (EC 3.2.1.21); acts on beta-glucoside
GH26: lichenase / endo-beta-1,3-1,4-glucanase (EC 3.2.1.73)
GH3: MLG exo-b-1,3/4-glucosidase (EC 3.2.1.-); acts on beta-1,3-1,4-glucan (laminarin, lichenin and cereal D-glucans)
GH3: beta-glucosidase (EC 3.2.1.21)
GH3: lichenase / endo-beta-1,3-1,4-glucanase (EC 3.2.1.73); acts on beta-1,3-glucan (laminarin, lichenin and cereal D-glucans)
GH3: glucan 1,4-beta-glucosidase (EC 3.2.1.74); acts on cellodextrin (beta-1,3-glucan)
GH30: beta-glucosidase (EC 3.2.1.21)
GH30: beta-1,6-glucanase (EC 3.2.1.75); acts on beta-1,6-glucan (fungal and algal cell wall)
GH39: beta-glucosidase (EC 3.2.1.21); acts on beta-glucoside (exopolysaccharide, cellubiose)
GH4: 6-phospho-beta-glucosidase (EC 3.2.1.86); acts on beta-glucoside (sinigrin, cellubiose)
GH44: endoglucanase (EC 3.2.1.4); acts on cellulose, lichenin and cereal beta-glucan
GH45: endoglucanase (EC 3.2.1.4); acts on cellulose, lichenin and cereal beta-glucan
GH5: endo-beta-1,3-glucanase / laminarinase (EC 3.2.1.39); acts on laminarin (algae), pustulan (fungi)
GH5: glucan beta-1,3-glucosidase (EC 3.2.1.58); acts on beta-1,3-glucans (laminarin)
GH5: lichenase / endo-beta-1,3-1,4-glucanase (EC 3.2.1.73); acts on beta-glucan(contains both (1->3)- and (1->4)-bonds),lichenin and cereal beta-glucan
GH5: glucan endo-1,6-beta-glucosidase (EC 3.2.1.75); acts on laminarin (algae), pustulan (fungi)
GH55: laminarin-degrading enzyme (EC 3.2.1.-); acts on laminarin (algae)
GH55: endo-beta-1,3-glucanase (EC 3.2.1.39); acts on laminarin (algae), pustulan (fungi)
GH55: exo-beta-1,3-glucanase (EC 3.2.1.58); acts on laminarin (algae), pustulan (fungi)
GH57: branching enzyme (EC 2.4.1.18); acts on beta-1,4-glucan, glycogen
GH64: beta-1,3-glucanase (EC 3.2.1.39); acts on beta-1,3-glucan (fungal cell walls)
GH72: beta-1,3-glucanosyltransglycosylase (EC 2.4.1.-); acts on beta-1,3-glucan
GH8: endo-beta-1,3(4)-glucanase / lichenase-laminarinase (EC 3.2.1.6); acts on beta-glucan (laminarin, lichenin and cereal D-glucans)
GH8: licheninase (EC 3.2.1.73); acts on beta-glucan (lichenin and cereal beta-glucan)
GH81: endo-beta-1,3-glucanase (EC 3.2.1.39); acts on beta--1,3-glucan
GH9: endo-beta-1,3(4)-glucanase / lichenase-laminarinase (EC 3.2.1.6); acts on beta-glucan(laminarin, lichenin and cereal D-glucans)
GH9: lichenase / endo-beta-1,3-1,4-glucanase (EC 3.2.1.73); acts on beta-glucan, lichenin
GH94: laminaribiose phosphorylase (EC 2.4.1.31); acts on laminarin
GH94: beta--1,2-oligoglucan phosphorylase (EC 2.4.1.333); acts on 1,2-beta-oligoglucan
GH1: beta-glucosidase (EC 3.2.1.21); acts on beta-glucoside
GH1: 6-phospho-beta-glucosidase (EC 3.2.1.86); acts on 6-phospho-beta-glucoside
GH5: endo-beta-1,4-glucanase / cellulase (EC 3.2.1.4); acts on cellulose, beta-glucan
GH51: cellulose endo-b-1,4-glucosidase (EC 3.2.1.4); acts on cellulose, beta-glucan
GH9: endo-beta-1,4-glucanase (xanthanase) (EC 3.2.1.-); acts on xanthan
GH9: xyloglucan-specific endo-beta-1,4-glucanase / endo-xyloglucanase (EC 3.2.1.151); acts on xyloglucan
GH5: MLG endo-b-1,3-glucosidase (EC 3.2.1.-); acts on beta-glycoside
GH5: beta-primeverosidase (EC 3.2.1.149); acts on beta-glycoside
AA7: glucooligosaccharide oxidase (EC 1.1.3.-); acts on glucooligosaccharide
GH4: MLG endo-b-1,3/4-glucosidase (EC 3.2.1.6); acts on isomaltulose (palatinose, from honey and sugar cane)
GH1: glucan exo-b-1,2-glucosidase (EC 3.2.1.-)
GH131: glucan exo-b-1,3-glucosidase (EC 3.2.1.58)
GH148: MLG endo-b-1,4-glucosidase (EC 3.2.1.73)
GH16: b-1,3-glucanosyltransglucosidase (EC 2.4.1.-)
GH16: b-glucosidase (EC 3.2.1.21)
GH16: glucan exo-b-1,3-glucosidase (EC 3.2.1.58)
GH17: laminarin b-1,6-glucanosyltransglucosidase (EC 2.4.1.-)
GH3: b-glucoside phosphorylase (EC 2.4.1.-)
GH3: unsaturated-b-glucuronidase (EC 3.2.1.-)
GH3: a-L-arabinopyranosidase (EC 3.2.1.-)
GH3: glucan exo-b-1,2-glucosidase (EC 3.2.1.-)
GH3: MLG exo-b-1,4-glucosidase (EC 3.2.1.-)
GH3: MLG endo-b-1,3/4-glucosidase (EC 3.2.1.6)
GH3: glucan exo-b-1,3-glucosidase (EC 3.2.1.58)
GH35: b-1,2-glucan synthetase (elongation) (EC 2.4.1.391)
GH35: glucan exo-b-1,2-glucobiosidase (EC 3.2.1.214)
GH44: MLG endo-b-1,4-glucosidase (EC 3.2.1.73)
GH5: MLG endo-b-1,3/4-glucosidase (EC 3.2.1.6)
GH51: MLG endo-b-1,3/4-glucosidase (EC 3.2.1.6)
GH94: b-1,4-mixed linkage glucan phosphorylase (EC 2.4.1.-)
GH1: anthocyanin 5-O-glucosyltransferase / 5-O-transglucosidase (EC 2.4.1.-)
GH1: anthocyanin 7-O-glucosyltransferase / 7-O-transglucosidase (EC 2.4.1.-)
GH1: b-transglucosidase (EC 2.4.1.-)
GH1: a-neuraminidase (EC 3.2.1.18)
GH1: avenacosidase 26-O-b-glucosidase (EC 3.2.1.188)
GH1: oleuropein b-glucosidase (EC 3.2.1.206)
GH1: ceramide b-glucosidase (EC 3.2.1.45); acts on ceramide b-galactosidase
GH1: glucan exo-b-1,3-glucosidase (EC 3.2.1.58)
GH3: b-glucoside phosphorylase (EC 2.4.1.-)